MtlR regulon
Lactococcus lactis subsp. cremoris SK11, RegPrecise 3

Biological process: Mannitol utilization
Effector: MtlA, mannitol-specific enzyme IICB PTS component; HPr, phosphocarrier protein
Regulator family: BglG
Regulator locus tag: LACR_0028
Regulog: MtlR - Streptococcaceae
Regulator type: Transcription factor
Regulation mode: activator
Size: 3 genes in 1 operons
Method: comparative genomics reconstruction; positions are relative to the first gene's start codon

Regulated operons:
- mtlR-mtlF-mtlD. Site: TTTGACACAATTGTCGTCACACA at -551 (score 6.1). Genes: mtlR (LACR_0028): Mannitol utilization transcription activator MtlR, BglG family; mtlF (LACR_0029): PTS system, mannitol-specific IIA component (EC 2.7.1.69); mtlD (LACR_0030): Mannitol-1-phosphate 5-dehydrogenase (EC 1.1.1.17).
